Terminal complement cascade relevant to paroxysmal nocturnal hemoglobinuria and targets of inhibition in the complement pathway
Clinical characteristics and management of paroxysmal nocturnal hemoglobinuria in the Middle East: a narrative review. Mohammed Almakadi, et al. Clin Exp Med. 2025 Aug 31;25(1). PMC12399696, F1

Terminal complement cascade relevant to paroxysmal nocturnal hemoglobinuria and targets of inhibition in the complement pathway. C3, complement component 3; C5, complement component 5; TCC, terminal complement complex; MAC, membrane attack complex

Automatic matches of the figure's words to Homo sapiens gene names (unchecked): C3, CD55, C5, CD59
